hsa-miR-6845-5p
Mus musculus, miRTarBase

Content: experimentally tested microRNA to target interactions; genes are those of the organism named

Weak evidence from HITS-CLIP聽, PMID 24038734 (1):
- Tecpr2 (tectonin beta-propeller repeat containing 2)
